A glycan

Properties:
Mass: 545.5
Composition: (Man)2 (ManNAc)1

This glycan is (Man)2 (ManNAc)1.
KEGG glycan G09038

Cross-references:
CCSD
GlyTouCan: G46410PM
JCGGDB: JCGG-STR014437
